References for The Prokaryotic Succinate Dehydrogenase (SDH) Family (TC 3.D.10)

Gong, H., Y. Gao, X. Zhou, Y. Xiao, W. Wang, Y. Tang, S. Zhou, Y. Zhang, W. Ji, L. Yu, C. Tian, S.M. Lam, G. Shui, L.W. Guddat, L.L. Wong, Q. Wang, and Z. Rao. (2020). Cryo-EM structure of trimeric Mycobacterium smegmatis succinate dehydrogenase with a membrane-anchor SdhF. Nat Commun 11: 4245.
Guan, H.H., Y.C. Hsieh, P.J. Lin, Y.C. Huang, M. Yoshimura, L.Y. Chen, S.K. Chen, P. Chuankhayan, C.C. Lin, N.C. Chen, A. Nakagawa, S.I. Chan, and C.J. Chen. (2018). Structural insights into the electron/proton transfer pathways in the quinol:fumarate reductase from Desulfovibrio gigas. Sci Rep 8: 14935.
Hamann, N., E. Bill, J.E. Shokes, R.A. Scott, M. Bennati, and R. Hedderich. (2009). The CCG-domain-containing subunit SdhE of succinate:quinone oxidoreductase from Sulfolobus solfataricus P2 binds a [4Fe-4S] cluster. J Biol Inorg Chem 14: 457-470.
Lancaster, C.R. (2013). The di-heme family of respiratory complex II enzymes. Biochim. Biophys. Acta. 1827: 679-687.
Lancaster, C.R., E. Herzog, H.D. Juhnke, M.G. Madej, F.G. Müller, R. Paul, and P.G. Schleidt. (2008). Electroneutral and electrogenic catalysis by dihaem-containing succinate:quinone oxidoreductases. Biochem Soc Trans 36: 996-1000.
Liu, W., H. Shao, D. Qi, X. Huang, J. Chen, L. Zhou, and K. Guo. (2024). The New Nematicide Cyclobutrifluram Targets the Mitochondrial Succinate Dehydrogenase Complex in. Int J Mol Sci 25:.
Madej, M.G., F.G. Müller, J. Ploch, and C.R. Lancaster. (2009). Limited reversibility of transmembrane proton transfer assisting transmembrane electron transfer in a dihaem-containing succinate:quinone oxidoreductase. Biochim. Biophys. Acta. 1787: 593-600.
Madej, M.G., H.R. Nasiri, N.S. Hilgendorff, H. Schwalbe, and C.R. Lancaster. (2006). Evidence for transmembrane proton transfer in a dihaem-containing membrane protein complex. EMBO. J. 25: 4963-4970.
Madej, M.G., H.R. Nasiri, N.S. Hilgendorff, H. Schwalbe, G. Unden, and C.R. Lancaster. (2006). Experimental evidence for proton motive force-dependent catalysis by the diheme-containing succinate:menaquinone oxidoreductase from the Gram-positive bacterium Bacillus licheniformis. Biochemistry 45: 15049-15055.
Mangalhara, K.C., S.K. Varanasi, M.A. Johnson, M.J. Burns, G.R. Rojas, P.B. Esparza Moltó, A.G. Sainz, N. Tadepalle, K.L. Abbott, G. Mendiratta, D. Chen, Y. Farsakoglu, T. Kunchok, F.A. Hoffmann, B. Parisi, M. Rincon, M.G. Vander Heiden, M. Bosenberg, D.C. Hargreaves, S.M. Kaech, and G.S. Shadel. (2023). Manipulating mitochondrial electron flow enhances tumor immunogenicity. Science 381: 1316-1323.
Simon, J., R.J. van Spanning, and D.J. Richardson. (2008). The organisation of proton motive and non-proton motive redox loops in prokaryotic respiratory systems. Biochim. Biophys. Acta. 1777: 1480-1490.
Spinelli, J.B., P.C. Rosen, H.G. Sprenger, A.M. Puszynska, J.L. Mann, J.M. Roessler, A.L. Cangelosi, A. Henne, K.J. Condon, T. Zhang, T. Kunchok, C.A. Lewis, N.S. Chandel, and D.M. Sabatini. (2021). Fumarate is a terminal electron acceptor in the mammalian electron transport chain. Science 374: 1227-1237.
Sun, F., X. Huo, Y. Zhai, A. Wang, J. Xu, D. Su, M. Bartlam, and Z. Rao. (2005). Crystal structure of mitochondrial respiratory membrane protein complex II. Cell 121: 1043-1057.
Xin, Y., Y.K. Lu, R. Fromme, P. Fromme, and R.E. Blankenship. (2009). Purification, characterization and crystallization of menaquinol:fumarate oxidoreductase from the green filamentous photosynthetic bacterium Chloroflexus aurantiacus. Biochim. Biophys. Acta. 1787: 86-96.
Zhang, L., L. Qiu, S. Xu, X. Cheng, J. Wu, Y. Wang, W. Gao, J. Bao, and H. Yu. (2023). Curcumin induces mitophagy by promoting mitochondrial succinate dehydrogenase activity and sensitizes human papillary thyroid carcinoma BCPAP cells to radioiodine treatment. Toxicol In Vitro 93: 105669.
Zhou, X., Y. Gao, W. Wang, X. Yang, X. Yang, F. Liu, Y. Tang, S.M. Lam, G. Shui, L. Yu, C. Tian, L.W. Guddat, Q. Wang, Z. Rao, and H. Gong. (2021). Architecture of the mycobacterial succinate dehydrogenase with a membrane-embedded Rieske FeS cluster. Proc. Natl. Acad. Sci. USA 118:.